Pathway figure: ROCK-ezrin signaling pathway mediates LPS-induced cytokine production in pulmonary alveolar epithelial cells
Paper: The ROCK-ezrin signaling pathway mediates LPS-induced cytokine production in pulmonary alveolar epithelial cells. Ning Ding, et al. Cell Commun Signal. 2022;20:65. PMC9097379, F7
Automatic matches of the figure's words to Homo sapiens gene names (unchecked): RHOA, IL1B, HMGB1, SYK, IRAK1, MYD88

Caption: A schematic summary of the ROCK-ezrin pathway in response to LPSs
